ornithine cyclodeaminase (EC 4.3.1.12): catalytic mechanism

Ornithine cyclodeaminase (OCD) from Pseudomonas putida belongs to the mu-crystallin protein family. It catalyses the conversion of L-ornithine to L-proline by an NAD+ dependent hydride transfer reaction. The precise function of this protein is still unknown, but it may have a regulatory function in the use of amino acids as neurotransmitters.
Reference protein: Ornithine cyclodeaminase, ocd (Q88H32) of Pseudomonas putida (strain ATCC 47054 / DSM 6125 / CFBP 8728 / NCIMB 11950 / KT2440)
Reaction: L-ornithinium(1+) (CHEBI:46911) => L-proline zwitterion (CHEBI:60039) + ammonium (CHEBI:28938)

Catalytic residues:
- Glu56 (Glu56 in PDB 1x7d chain A, CATH 3.30.1780.10): increase nucleophilicity, proton acceptor, proton donor
- Asp228 (Asp228 in PDB 1x7d chain A, CATH 3.40.50.720): proton acceptor, proton donor

Mechanism proposal 1 (rating 3 of 3): Asp 228 abstracts a proton from the alpha-amino nitrogen, which causes a hydride to be transferred from the alpha-carbon to the re face of NAD+. Glu 56 acts as a general base by deprotonating the nitrogen atom of the delta-amino group, activating it for nucleophilic attack on the alpha-carbon atom. This results in the double bond between the alpha-carbon and nitrogen breaking, and the alpha-nitrogen being protonated by Asp 228. Asp 228 then deprotonates the delta-nitrogen, causing it to nucleophilically attack the alpha-carbon again, forming a double bond and eliminating ammonia. This results in an electrophilic C2 centre which then accepts a hydride from NADH, breaking the C=N to form L-proline and reforming NAD+.
Step 1. Asp 228 abstracts a proton from the alpha-amino nitrogen, which causes a hydride to be transferred from the alpha-carbon to the re face of NAD+
Step 2. Glu 56 acts as a general base by deprotonating the nitrogen atom of the delta-amino group, activating it for nucleophilic attack on the alpha-carbon atom. This results in the double bond between the alpha-carbon and nitrogen breaking, and the alpha-nitrogen being protonated by Asp 228.
Step 3. Asp 228, which loses a proton to an unknown base between the previous step and this one then deprotonates the delta-nitrogen, causing it to nucleophilically attack the alpha-carbon again, forming a double bond and eliminating ammonia.
Step 4. The electrophilic C2 centre then accepts a hydride from NADH, breaking the C=N to form L-proline and reforming NAD+.
Chemical components: intramolecular nucleophilic addition, cyclisation, bimolecular nucleophilic addition, native state of cofactor regenerated, bimolecular elimination, overall product formed, hydride transfer, cofactor used, overall reactant used, proton transfer
References: Ornithine Cyclodeaminase: Structure, Mechanism of Action, and Implications for the μ-Crystallin Family†,‡ (PMID:15518536)
